PhrR regulon
Vibrio parahaemolyticus RIMD 2210633, RegPrecise 3

Biological process: Light-dependent DNA repair
Effector: Heat shock; Adenosylcobalamin
Regulator family: MerR
Regulator locus tag: VPA1472
Regulog: PhrR - Vibrionales
Regulator type: Transcription factor
Regulation mode: repressor
Size: 12 genes in 2 operons
Method: comparative genomics reconstruction; positions are relative to the first gene's start codon

Regulated operons:
- COG3272-phrR-phr-ykuD. Sites: TGTACAACTAATTTTCTTGTACA at -83 (score 6.4); TATACAACTAAACTTTTTGTATA at -37 (score 6.2). Genes: COG3272 (VPA1473): COG1683: Uncharacterized conserved protein / COG3272: Hypothetical protein YbgA; phrR (VPA1472): Transcriptional regulator, MerR family, associated with photolyase; phr (VPA1471): Deoxyribodipyrimidine photolyase (EC 4.1.99.3); ykuD (VPA1470): L,D-transpeptidase catalytic domain.
- PF07366-PF00106-PF01593-PF07103-PF02353-PF11086-FIG026291-FIG002577. Sites: TATACAAGTTTTTTTTTTGTACA at -96 (score 6.4); TGTACATGTAATATTTTTGTACA at -51 (score 6.3). Genes: PF07366 (VP1119): Protein of unknown function DUF1486; PF00106 (VP1120): Oxidoreductase, short-chain dehydrogenase/reductase family (EC 1.1.1.-); PF01593 (VP1121): Flavin containing amine oxidoreductase; PF07103 (VP1122): Protein of unknown function DUF1365; PF02353 (VP1123): S-adenosyl-L-methionine dependent methyltransferase, similar to cyclopropane-fatty-acyl-phospholipid synthase; PF11086 (VP1124): Protein of unknown function DUF2878; FIG026291 (VP1125): FIG026291: Hypothetical periplasmic protein; FIG002577 (VP1126): FIG002577: Putative lipoprotein precursor.
